# Fasudil hydrochloride (JAN)
KEGG drug D01840

Properties:
Formula: C14H17N3O2S. HCl
Exact mass: 327.0808
Mol weight: 327.83

Efficacy:
Vasodilator, Rho-associated kinase inhibitor

Targets:
ROCK

Pathways of the targets:
cGMP-PKG signaling pathway (hsa04022)
Vascular smooth muscle contraction (hsa04270)
Regulation of actin cytoskeleton (hsa04810)
Oxytocin signaling pathway (hsa04921)

Classification:
Anatomical Therapeutic Chemical (ATC) classification > C CARDIOVASCULAR SYSTEM > C04 PERIPHERAL VASODILATORS > C04A PERIPHERAL VASODILATORS > C04AX Other peripheral vasodilators > C04AX32 Fasudil
Target-based classification of drugs > Protein kinases > Serine/threonine kinases > AGC group > ROCK

Comment:
ATC code: C04AX32
Chemical structure group: DG00293
Product (DG00293): D03115<JP>

Cross-references:
CAS: 105628-07-7
PubChem: 7848902
LigandBox: D01840
NIKKAJI: J816.487H
